SIRT6 inactivation by lncPRESS1 RNA (Human)
GO-CAM causal activity model. Organism: Homo sapiens.

Steps, upstream to downstream:
1. protein binding, enabled by URS0000BC450A_9606 [PMID 27912097]
   input: SIRT6 [PMID 27912097]
   part of: negative regulation of protein localization to chromatin (part of positive regulation of stem cell population maintenance) [PMID 27912097]
   directly positively regulates (+) step 2 (SIRT6 lncRNA binding) [PMID 27912097]
2. lncRNA binding, enabled by SIRT6 [PMID 27912097]
   input: URS0000BC450A_9606 [PMID 27912097]
   part of: negative regulation of protein localization to chromatin (part of positive regulation of stem cell population maintenance) [PMID 27912097]
   directly negatively regulates (-) step 3 (SIRT6 chromatin binding) [PMID 27912097]
3. chromatin binding, enabled by SIRT6 [PMID 27912097]
   occurs in: chromatin [PMID 27912097]
   part of: positive regulation of stem cell differentiation [PMID 27912097]
   directly positively regulates (+) step 4 (SIRT6 histone deacetylase activity, NAD-dependent)
4. histone deacetylase activity, NAD-dependent, enabled by SIRT6 [PMID 27912097]
   occurs in: chromatin [PMID 27912097]
   part of: positive regulation of stem cell differentiation [PMID 27912097]

Gene products: SIRT6, URS0000BC450A_9606